Organism: Mus musculus
Source: CORUM 5.0

Subunits:
- Akt1
- Ppp2ca

Complex: Akt1-Ppp2ca complex